D-glucosaminate-6-phosphate ammonia lyase
Rhea reaction RHEA:38303

Enzyme classification: EC 4.3.1.29, D-glucosaminate-6-phosphate ammonia lyase
Equation: 2-amino-2-deoxy-D-gluconate 6-phosphate = 2-dehydro-3-deoxy-6-phospho-D-gluconate + NH4(+)
Left side:
- 2-amino-2-deoxy-D-gluconate 6-phosphate [D-glucosaminic acid 6-phosphate(2−)]: CHEBI:75705; formula C6H12NO9P, charge -2; SMILES [NH3+][C@@H](C(=O)[O-])[C@@H](O)[C@H](O)[C@H](O)COP(=O)([O-])[O-]
Right side:
- 2-dehydro-3-deoxy-6-phospho-D-gluconate [2-dehydro-3-deoxy-6-phosphonato-D-gluconate(3−)]: CHEBI:57569; formula C6H8O9P, charge -3; SMILES O=C([O-])C(=O)C[C@H](O)[C@H](O)COP(=O)([O-])[O-]
- NH4(+) [ammonium]: CHEBI:28938; formula H4N, charge 1; SMILES [NH4+]
Reaction SMILES (left to right): [NH3+][C@@H](C(=O)[O-])[C@@H](O)[C@H](O)[C@H](O)COP(=O)([O-])[O-]>>O=C([O-])C(=O)C[C@H](O)[C@H](O)COP(=O)([O-])[O-].[H][N+]([H])([H])[H]
Status: approved, chemically balanced.
Cross-references: MetaCyc RXN-14730; KEGG R10408

Enzymes curated in Swiss-Prot (1 proteins, 1 organisms):
- Salmonella typhimurium (strain 14028s / SGSC 2262): dgaE, D-glucosaminate-6-phosphate ammonia lyase (D0ZLR3; experimental; PMID:23836865)

Literature: PMID:23836865
